MNXR186822: reaction in the MetaNetX namespace

Reaction: formaldehyde + NAD(P) + (4'R)-10',11'-dihydroxy-5'-azaspiro[cyclohexane-1,2'-tricyclo[6.3.1.04,12dodecane]-'(12'),2,5,8',10'-pentaen-4-one + H2O = NAD(P)H + O2 + (4'R)-11'-hydroxy-10'-methoxy-5'-azaspiro[cyclohexane-1,2'-tricyclo[6.3.1.04,12]dodecane]-'(12'),2,5,8',10'-pentaen-4-one
Not balanced or not checked.
Compounds:
- formaldehyde (MNXM1364673; chebi:16842), CH2O, charge 0, SMILES [H]C([H])=O
- NAD(P) (MNXM137; metacycM:NAD-P-OR-NOP), C21H25N7O14P2*, charge -1, SMILES [*]O[C@@H]1[C@H](O)[C@@H](COP(=O)([O-])OP(=O)([O-])OC[C@H]2O[C@@H]([N+]3=CC=CC(C(N)=O)=C3)[C@H](O)[C@@H]2O)O[C@H]1N1C=NC2=C(N)N=CN=C21
- (4'R)-10',11'-dihydroxy-5'-azaspiro[cyclohexane-1,2'-tricyclo[6.3.1.04,12dodecane]-'(12'),2,5,8',10'-pentaen-4-one (MNXM818765; metacycM:CPD-20729), C16H15NO3, charge 0, SMILES O=C1C=CC2(C=C1)C[C@H]1NCCC3=CC(O)=C(O)C2=C31
- H2O (WATER; mnx:WATER), H2O, charge 0, SMILES [H]O[H]
- NAD(P)H (MNXM162231; metacycM:NADH-P-OR-NOP), C21H26N7O14P2*, charge -2, SMILES [*]O[C@@H]1[C@H](O)[C@@H](COP(=O)([O-])OP(=O)([O-])OC[C@H]2O[C@@H](N3C=CCC(C(N)=O)=C3)[C@H](O)[C@@H]2O)O[C@H]1N1C=NC2=C1N=CN=C2N
- O2 (MNXM735438; chebi:15379), O2, charge 0, SMILES O=O
- (4'R)-11'-hydroxy-10'-methoxy-5'-azaspiro[cyclohexane-1,2'-tricyclo[6.3.1.04,12]dodecane]-'(12'),2,5,8',10'-pentaen-4-one (MNXM818764; metacycM:CPD-20728), C17H17NO3, charge 0, SMILES COC1=C(O)C2=C3C(=C1)CCN[C@@H]3CC21C=CC(=O)C=C1
EC numbers: 1.14.13

The same reaction in each source database:
- MetaCyc RXN-19233: (4'R)-11'-hydroxy-10'-methoxy-5'-azaspiro[cyclohexane-1,2'-tricyclo[6.3.1.04,12]dodecane]-'(12'),2,5,8',10'-pentaen-4-one + NAD(P)H + dioxygen + H+ => (4'R)-10',11'-dihydroxy-5'-azaspiro[cyclohexane-1,2'-tricyclo[6.3.1.04,12dodecane]-'(12'),2,5,8',10'-pentaen-4-one + NAD(P)+ + formaldehyde + H2O
- ModelSEED rxn46347: O2 + H+ + NADH-P-OR-NOP + (4'R)-11'-hydroxy-10'-methoxy-5'-azaspiro[cyclohexane-1,2'-tricyclo[6.3.1.04,12]dodecane]-'(12'),2,5,8',10'-pentaen-4-one = H2O + Formaldehyde + NAD-P-OR-NOP + (4'R)-10',11'-dihydroxy-5'-azaspiro[cyclohexane-1,2'-tricyclo[6.3.1.04,12]dodecane]-'(12'),2,5,8',10'-pentaen-4-one
